Reaction: ATP + Thiamine monophosphate <-> ADP + TDP (SABIO-RK)

Arabidopsis thaliana: guanylate kinase (EC 2.7.4.8), GK-1 (P93757). Source: Cloning of the guanylate kinase homologues AGK-1 and AGK-2 from Arabidopsis thaliana and characterization of AGK-1 (PMID 10632732).
  - Thiamine monophosphate + ATP => ADP + TDP; specific enz. activity 5e-08 mol s^-1 g^-1, concentration(TMP) 0.002 M, concentration(ATP) 0.002 M